DPY19L3 (Homo sapiens): relations recorded in Comparative Toxicogenomics Database
This database curates links between chemicals and genes. Its gene-to-gene pairs are inferred by rule, often only because both genes are linked to the same chemical, so the cited papers may not show a direct effect.

DPY19L3 has its expression controlled by NOG [PMID 27188386].
DPY19L3 is affected by Aflatoxin B2 alpha [PMID 30157460]; CGP 52608 [PMID 28238834]; N(alpha)-methyl-L-tryptophan [PMID 31054353]; Resveratrol [PMID 23557933]; aflatoxin B1 [PMID 30157460]; all-trans-retinoic acid [PMID 33167477]; aristolochic acid A [PMID 33212167]; benzo[e]pyrene [PMID 30157460]; butanal [PMID 26079696]; cyclosporin A [PMID 25562108]; dorsomorphin [PMID 27188386]; formaldehyde [PMID 23649840]; gold molecular entity [PMID 34973136]; hydralazine [PMID 17183730]; methapyrilene [PMID 30157460]; nickel sulfate [PMID 22714537]; paracetamol [PMID 21420995, 33387578]; potassium chromate [PMID 22714537]; silicon dioxide [PMID 34973136]; titanium dioxide [PMID 23557971, 34973136]; urethane [PMID 28818685]; valproic acid [PMID 17183730, 23179753, 24383497, 25979313, 26272509, 27188386].
DPY19L3 is in a complex with RORA.